Curated chemical-gene interactions, Comparative Toxicogenomics Database
Organism: Homo sapiens

The compound results in increased activity of protein:
- ADRB2 (PMID 34601065)

Effects on cell and tissue processes:
- [the compound results in increased activity of ADRB2 protein] which results in increased positive regulation of CREB transcription factor activity, in HEK293 Cells (PMID 34601065)

Compound: Zilpaterol (MeSH C475840)
